PIK3C3 (phosphoinositide-3-kinase, class 3)
Signalling relations curated in SPIKE. Organism: Homo sapiens.

Member of: BECN1-PIK3C3 (complex); UVRAG-BECN1-PIK3C3 (complex); PI3K subunits (family); hVps34 Complex I (complex); Beclin-1 complex (complex); Class III PI3K (complex); hVps34 Complex II (complex); hVPs34 Complex III (complex)
Upstream: SH3GLB1 activates (+) PIK3C3 by indirect [Takahashi 2007, PMID 17891140]
Upstream: PIK3R4 activates (+) PIK3C3 by physical interaction [Panaretou 1997, PMID 8999962]
Upstream: CDK1 inhibits (-) PIK3C3 by phosphorylation. blocks binding to beclin 1 [Furuya 2010, PMID 20513426]
Upstream: CDK5 inhibits (-) PIK3C3 by phosphorylation. blocks binding to Beclin 1 [Furuya 2010, PMID 20513426]
Upstream: BECN1 activates (+) PIK3C3 by physical interaction [Eisenberg-Lerner 2009, PMID 19172397]
Downstream: PIK3C3 activates (+) PI3P by phosphorylation. phosphorylates Phosphatidyl inositol to generate PI(3)P [Zeng 2006, PMID 16390869]
Interacts with: YWHAG (Y2H) [PMID 15324660, 17145710]; CLPTM1L (IP) [PMID 20562859]; BECN1 (IP) [PMID 20562859]; PIK3R4 (IP) [PMID 20562859]; RUBCN (IP) [PMID 21062745]; MAP1LC3C [PMID 20562859]